EC 3.4.17.13: Muramoyltetrapeptide carboxypeptidase (BRENDA)
Reaction: hydrolysis of the bond: N-acetyl-D-glucosaminyl-N-acetylmuramoyl-L-Ala-D-glutamyl-6-carboxy-L-lysyl-/-D-alanine
Class: Hydrolases > Acting on peptide bonds (peptidases) > Metallocarboxypeptidases
Synonyms: Carboxypeptidase IIW, Carboxypeptidase, muramoyltetrapeptide, Carboxypeptidase II, Carboxypeptidase, lysyl-D-alanine, L-Lysyl-D-alanine carboxypeptidase, LD-Carboxypeptidase, L,D-carboxypeptidase A, LdcA, muramoyltetrapeptide carboxypeptidase, DacB, LdcA1, LdcA2, cjj81176_0915, Pgp2, peptidase U61, LdcB, Spr0554
MetaCyc pathways: muropeptide degradation; peptidoglycan maturation (meso-diaminopimelate containing); peptidoglycan recycling I; peptidoglycan recycling II

Protein:
- Priestia megaterium, Aerococcus viridans, Escherichia coli, Lactococcus lactis, Acyrthosiphon pisum, Campylobacter jejuni [DasGupta 1979, Hammes 1978a, Hammes 1978b, Herve 2007, Courtin 2006, Nikoh 2010, Frirdich 2014, Meyer 2018]
- 9602; Lysinibacillus sphaericus, Lysinibacillus sphaericus 9602 [Arminjon 1977]
- K12; Escherichia coli [Metz 1986]
- MC6RP1; Escherichia coli, Escherichia coli MC6RP1 [Leguina 1994]
- P18; Proteus vulgaris, Proteus vulgaris P18 [Rousset 1982]
- W3110; Escherichia coli, Escherichia coli W3110 / ATCC 27325 [Ursinus 1992]
- gene ldcA; Escherichia coli, Escherichia coli MG1655 [Baum 2005]
- strain ATCC 29062 and other strains, e.g. strain SS1 and SS2, overview; Mammaliicoccus sciuri [Severin 2005]
- ldcA (B9ZYY6); Acyrthosiphon pisum [Nikoh 2009]
- PA5198 (Q9HTZ1); Pseudomonas aeruginosa [Korza 2005]
- Saro_1426 (Q2G8F3); Novosphingobium aromaticivorans, Novosphingobium aromaticivorans DSM 12444 [Das 2013]
- spr0554 (Q8DQQ1); Streptococcus pneumoniae, Streptococcus pneumoniae ATCC BAA-255 [Hoyland 2014]

Reaction and mechanism:
- hydrolysis of the bond: N-acetyl-D-glucosaminyl-N-acetylmuramoyl-L-Ala-D-glutamyl-6-carboxy-L-lysyl-/-D-alanine (the enzyme is a serine peptidase with a Ser115-His285-Glu217 catalytic triad); Pseudomonas aeruginosa [Korza 2005]

Natural substrates and products:
- incorporation of diaminopimelate into cell walls; Priestia megaterium [DasGupta 1979]
- no direct effect of LD-carboxypeptidase on macromolecular murein metabolism; Escherichia coli, Escherichia coli MC6RP1 [Leguina 1994]
- the enzyme is involved in cell wall synthesis; Escherichia coli, Escherichia coli MG1655, Mammaliicoccus sciuri [Baum 2005, Severin 2005]
- L-Ala-gamma-D-Glu-meso-diaminopimelyl-D-Ala + H2O -> L-Ala-gamma-D-Glu-meso-diaminopimelyl + D-Ala; Escherichia coli [Herve 2007]
- N-acetyl-D-glucosaminyl-N-acetylmuramoyl-L-Ala-D-glutamyl-6-carboxy-L-Lys-D-Ala + H2O -> N-acetyl-D-glucosaminyl-N-acetylmuramoyl-L-Ala-D-glutamyl-6-carboxy-L-Lys + D-Ala; Escherichia coli [Meyer 2018]
- peptidoglycan + H2O -> ? (the enzyme is involved in peptidoglycan recycling); Pseudomonas aeruginosa [Korza 2005]

Substrates and products:
- cleaves the peptide side chain of peptidoglycan between L-Lys and D-Ala; Lactococcus lactis [Courtin 2006]
- enzyme prefers tetrapeptide substrates and can discriminate between tetrapeptide and pentapeptide substrates, but is less selective toward the N-terminal sugar moiety. No substrate: UDP-N-acetylmuramyl-L-Ala-gamma-D-Glu-meso-diaminopimelyl-D-Ala-D-Ala, poor substrate: N-acetylmuramyl-L-Ala-gamma-D-Glu-L-Lys-D-Ala; Novosphingobium aromaticivorans, Novosphingobium aromaticivorans DSM 12444 [Das 2013]
- isoform Pgp2 is a LD-carboxypeptidase cleaving monomeric and cross-linked disaccharide tetrapeptides to tripeptides; Campylobacter jejuni [Frirdich 2014]
- no activity with substrate L-Ala-D-Gln-L-Lys-L-Ala; Streptococcus pneumoniae, Streptococcus pneumoniae ATCC BAA-255 [Hoyland 2014]
- the enzyme is a serine peptidase which cleaves between the L- and D-amino acids of bacterial peptidoglycan; Pseudomonas aeruginosa [Korza 2005]
- the enzyme is specific for D-Ala and requires a substrate chain length of 4 monomers, no or poor activity with L-Ala-gamma-D-Glu-L-Lys-L-Ala, D-Glu-L-Lys-D-Ala and L-Lys-D-Ala; Escherichia coli, Escherichia coli MG1655 [Baum 2005]
- enzyme also has D-amino acid exchange activity; products: (not stated); Aerococcus viridans [Hammes 1978a]
- GlcNAc-MurNAc tetrapeptide + H2O -> ? (substrate prepared from purified murein by lysozyme, cleaves specifically between meso-diaminopimelic acid and D-alanine); Pseudomonas aeruginosa [Korza 2005]
- L-Ala-D-Gln-L-Lys-D-Ala + H2O -> L-Ala-D-Gln-L-Lys + D-Ala; Streptococcus pneumoniae, Streptococcus pneumoniae ATCC BAA-255 [Hoyland 2014]
- L-Ala-D-Glu-(L)-meso-diaminopimelic-acid-(omegaNH2)-(L)-D-Ala + H2O -> L-Ala-D-Glu-(L)-meso-diaminopimelic-acid-(omegaNH2) + (L)-D-Ala; Lysinibacillus sphaericus, Lysinibacillus sphaericus 9602 [Arminjon 1977]
- L-Ala-gamma-D-Glu-L-Lys-D-Ala + H2O -> ?; Escherichia coli, Escherichia coli MG1655 [Baum 2005]
- L-Ala-gamma-D-Glu-meso-diaminopimelyl-D-Ala + H2O -> L-Ala-gamma-D-Glu-meso-diaminopimelyl + D-Ala; Novosphingobium aromaticivorans, Novosphingobium aromaticivorans DSM 12444 [Das 2013]
- Modified muropeptides + H2O -> ? (all tested disaccharide-tetrapeptide monomeric muropeptides modified at position 4, monomers with m-lanthionine, but not with L-ornithine, instead of m-diaminopimelic acid at position 3); Escherichia coli, Escherichia coli MC6RP1 [Leguina 1994]
- muropeptides + H2O -> ? (product: incubation of isoform LcdB with peptidoglucan from the LcdB mutant strain leads to almost quantitative digestion of peptidoglucan tetrapeptides with a carboxy-terminal D-Ala producing the tripeptides); Streptococcus pneumoniae, Streptococcus pneumoniae ATCC BAA-255 [Hoyland 2014]
- muropeptides + H2O -> ? (product: incubation of isoform Pgp2 with peptidglucan from the Pgp2 mutant strain results in a 94% reduction of monomeric tetrapeptides, a 68% reduction in dimeric tetrapeptides, and a 47% reduction in trimeric tetrapeptides); Campylobacter jejuni [Frirdich 2014]
- N-Acetylglucosamine-N-acetylmuramyl-Ala-D-Glu-Dap-D-Ala + H2O -> N-Acetylglucosamine-N-acetylmuramyl-Ala-D-Glu-Dap + D-Ala; Escherichia coli [Metz 1986]
- N-acetylmuramoyl-Ala-D-Glu-Dap-D-Ala + H2O -> N-acetylmuramoyl-Ala-D-Glu-Dap + D-Ala; Escherichia coli [Metz 1986]
- N-acetylmuramoyl-L-Ala-D-Glu-L-Lys-D-Ala + H2O -> N-acetylmuramoyl-L-Ala-D-Glu-L-Lys + D-Ala; Lysinibacillus sphaericus, Lysinibacillus sphaericus 9602 [Arminjon 1977]
- N-acetylmuramyl-L-Ala-D-Glu-meso-diaminopimelyl-D-Ala + H2O -> N-acetylmuramyl-L-Ala-D-Glu-meso-diaminopimelate + D-Ala; Novosphingobium aromaticivorans, Novosphingobium aromaticivorans DSM 12444 [Das 2013]
- UDP-N-acetylmuramyl-Ala-D-Glu-Dap-D-Ala + H2O -> UDP-N-acetylmuramyl-Ala-D-Glu-Dap + D-Ala; Escherichia coli, Proteus vulgaris, Proteus vulgaris P18, Escherichia coli W3110 / ATCC 27325 [Metz 1986, Rousset 1982, Ursinus 1992]
- UDP-N-acetylmuramyl-Ala-D-Glu-Dap-D-Ala + H2O -> UDP-N-acetylmuramyl-Ala-D-Glu-Dap + D-Ala (enzyme can also replace the terminal D-alanine with a variety of amino acids with D-asymmetric centers for transpeptidation); Priestia megaterium [DasGupta 1979]
- UDP-N-acetylmuramyl-L-Ala-gamma-D-Glu-meso-diaminopimelyl-D-Ala + H2O -> UDP-N-acetylmuramyl-L-Ala-D-Glu-meso-diaminopimelate + D-Ala; Novosphingobium aromaticivorans, Novosphingobium aromaticivorans DSM 12444 [Das 2013]

Metals and ions:
- no divalent cation required; Novosphingobium aromaticivorans [Das 2013]
- no stimulation by Zn2+, Cu2+; Priestia megaterium [DasGupta 1979]
- Ca2+ (can replace Mg2+ in stimulation); Priestia megaterium [DasGupta 1979]
- Mg2+ (stimulates, optimal concentration: 10 mM, inhibition above); Priestia megaterium [DasGupta 1979]
- Mn2+ (can replace Mg2+ in stimulation); Priestia megaterium [DasGupta 1979]
- Zn2+ (isoform LcdB is active in the presence of Zn2+ ions and inactive in the presence of EDTA); Streptococcus pneumoniae [Hoyland 2014]

Inhibitors (-):
- no effect: benzylpenicillin, cephalosporin C, D-alanyl-D-alanine; Escherichia coli [Ursinus 1992]
- not inhibitory: EDTA at 2.5 mM; Novosphingobium aromaticivorans [Das 2013]
- (3Z)-3-[(3-ethoxypropyl)imino]-N,N-diethyl-3H-1,2,4-dithiazol-5-amine (i.e. DTZ, a dithiazoline inhibitor, specificity, overview, the compound has slight antibacterial activity against strain MG1655); Escherichia coli [Baum 2005]
- Azthreonam; Escherichia coli [Metz 1986]
- Ca2+ (10 mM); Escherichia coli [Metz 1986]
- D-Amino acids; Escherichia coli, Aerococcus viridans [Metz 1986, Hammes 1978b]
- EDTA (isoform LcdB is inactive in the presence of EDTA); Streptococcus pneumoniae [Hoyland 2014]
- iodoacetamide; Priestia megaterium [DasGupta 1979]
- Mg2+ (10 mM); Escherichia coli [Metz 1986]
- Mg2+ (optimal concentration for stimulation: 10 mM, inhibition above); Priestia megaterium [DasGupta 1979]
- Mn2+ (10 mM); Escherichia coli [Metz 1986]
- NEM (weak); Priestia megaterium [DasGupta 1979]
- nocardicin A; Escherichia coli, Aerococcus viridans, Pseudomonas aeruginosa [Metz 1986, Ursinus 1992, Hammes 1978b, Korza 2005]
- penicillin G; Aerococcus viridans [Hammes 1978b]
- penicillin G (not); Proteus vulgaris [Rousset 1982]
- Thienamycin; Aerococcus viridans [Hammes 1978b]
- Thienamycin (not); Escherichia coli [Ursinus 1992]
- Zn2+ (10 mM); Escherichia coli [Metz 1986]
- Zn2+ (2 mM, more than 95% inhibition); Novosphingobium aromaticivorans [Das 2013]

KM:
- 0.108 mM for UDP-N-acetylmuramyl-Ala-D-Glu-Dap-D-Ala; Escherichia coli [Metz 1986]
- 0.15 mM for UDP-N-acetylmuramyl-Ala-D-Glu-Dap-D-Ala; Escherichia coli [Ursinus 1992]
- 0.17 mM for L-Ala-gamma-D-Glu-meso-diaminopimelyl-D-Ala (pH 8.0, 37°C); Novosphingobium aromaticivorans [Das 2013]
- 0.4 mM for UDP-N-acetylmuramyl-Ala-D-Glu-Dap-D-Ala; Proteus vulgaris [Rousset 1982]
- 0.8 mM for N-acetylmuramoyl-L-Ala-D-Glu-L-Lys-D-Ala; Lysinibacillus sphaericus [Arminjon 1977]
- 1.25 mM for L-Ala-D-Glu-(L)-meso-diaminopimelic-acid-(omegaNH2) ((L)-D-Ala); Lysinibacillus sphaericus [Arminjon 1977]

kcat:
- total turnover of wild-type and mutant enzymes in comparison; Pseudomonas aeruginosa [Korza 2005]
- 160 s-1 for L-Ala-gamma-D-Glu-meso-diaminopimelyl-D-Ala (pH 8.0, 37°C); Novosphingobium aromaticivorans [Das 2013]

Specific activity:
- 230 µmol/min/mg (substrate L-Ala-gamma-D-Glu-meso-diaminopimelyl-D-Ala, pH 8.0, 37°C); Novosphingobium aromaticivorans [Das 2013]
- 24.5 µmol/min/mg (substrate UDP-N-acetylmuramyl-L-Ala-gamma-D-Glu-meso-diaminopimelyl-D-Ala, pH 8.0, 37°C); Novosphingobium aromaticivorans [Das 2013]
- 30 µmol/min/mg (substrate N-acetylmuramyl-L-Ala-D-Glu-meso-diaminopimelyl-D-Ala, pH 8.0, 37°C); Novosphingobium aromaticivorans [Das 2013]

Function:
- physiological function (a LD-carboxypeptidase isoform Pgp2 mutant shows an increase in tetrapeptide-containing muropeptides and a complete absence of tripeptides in the peptidoglycan structure, consistent with LD-carboxypeptidase activity. An isoform Pgp1Pgp2 double mutant demonstrates that Pgp2 activity is required to generate the tripeptide substrate for Pgp1. Loss of Pgp2 affects several pathogenic properties, the deletion strain is defective for motility in semisolid agar, biofilm formation, and fluorescence on calcofluor white. Isoform Pgp2 peptidoglucan also causes decreased stimulation of the human nucleotide-binding oligomerization domain 1 (Nod1) proinflammatory mediator in comparison with wild type, these changes do not alter the ability of the Pgp2 mutant strain to survive within human epithelial cells or to elicit secretion of IL-8 from epithelial cells after infection. The Pgp2 mutant also shows significantly reduced fitness in a chick colonization model); Campylobacter jejuni [Frirdich 2014]
- physiological function (an isoform LdcB mutant strain lacked tripeptides and contains mainly tetrapeptides in its peptidoglucans); Streptococcus pneumoniae [Hoyland 2014]

Expression:
- up-regulated (higher transcript levels in the bacteriocyte than in the whole body oder in the embryo or midgut); Acyrthosiphon pisum [Nikoh 2010]

Localisation:
- cell wall; Mammaliicoccus sciuri [Severin 2005]
- cytoplasm; Escherichia coli [Herve 2007]
- membrane; Lysinibacillus sphaericus [Arminjon 1977]

Source tissue:
- bacteriocyte; Acyrthosiphon pisum [Nikoh 2010]
- embryo; Acyrthosiphon pisum [Nikoh 2010]
- midgut; Acyrthosiphon pisum [Nikoh 2010]
- whole body; Acyrthosiphon pisum [Nikoh 2010]

Variants:
- an ldcA null mutant strain is constructed by the one-step inactivation method of Datsenko and Wanner; Escherichia coli [Herve 2007]
- expression of mecA, encoding a penicillin-binding protein, in Staphylcoccus aureus confers resistance to beta-lactam and leads to increased growth and cell wall synthesis in presence of high concentratin of antibiotic methicillin, the cell wall synthesized is typical for Staphylcoccus aureus and uses the endogenous precursors, but is eventhough completely dependent on the recombinant enzyme from Staphylcoccus sciuri, overview; Mammaliicoccus sciuri [Severin 2005]
- the dacB gene is disrupted in strain MG1363 by single-crossover integration of the pRV300 vector; Lactococcus lactis [Courtin 2006]
- E217A (site-directed mutagenesis, nearly inactive mutant, lack of activity might possibly be due to a folding defect, no crystallization of the mutant enzyme); Pseudomonas aeruginosa [Korza 2005]
- H285A (site-directed mutagenesis, nearly inactive mutant, lack of activity is not due to a folding defect); Pseudomonas aeruginosa [Korza 2005]
- S115A (site-directed mutagenesis, nearly inactive mutant, lack of activity is not due to a folding defect); Pseudomonas aeruginosa [Korza 2005]

Subunits:
- the enzyme consists of an N-terminal beta-sheet and a C-terminal beta-barrel domain, at the interface of the two domains Ser115 adopts a highly strained conformation in a strand-turn-helix motif similar to the nucleophilic elbow in alphabeta-hydrolases, domain structure, overview; Pseudomonas aeruginosa [Korza 2005]
- x *37800, calculated; Campylobacter jejuni [Frirdich 2014]
- dimer; Escherichia coli [Meyer 2018]
- dimer (2 * 34600, about, sequence calculation); Pseudomonas aeruginosa [Korza 2005]
- monomer (1 * 12000, SDS-PAGE); Escherichia coli [Metz 1986]
- monomer (1 * 32000, SDS-PAGE); Escherichia coli [Ursinus 1992]
- monomer (1 * 60000, Bacillus megaterium, gel filtration); Priestia megaterium [DasGupta 1979]

Molecular weight:
- the encoded protein, DacB, is a 249-residue protein with a putative signal sequence; Lactococcus lactis [Courtin 2006]
- 11800 Da (E. coli, gel filtration); Escherichia coli [Metz 1986]
- 12000 Da (1 * 12000, SDS-PAGE); Escherichia coli [Metz 1986]
- 32000 Da (1 * 32000, SDS-PAGE); Escherichia coli [Ursinus 1992]
- 32000 Da (Proteus vulgaris, gel filtration); Proteus vulgaris [Rousset 1982]
- 34600 Da (2 * 34600, about, sequence calculation); Pseudomonas aeruginosa [Korza 2005]
- 39000 Da (E. coli, gel filtration); Escherichia coli [Ursinus 1992]
- 51000 Da (recombinant enzyme, high salt condition gel filtration); Pseudomonas aeruginosa [Korza 2005]
- 56000 Da (gel filtration); Priestia megaterium [DasGupta 1979]
- 56000 Da (recombinant enzyme, low salt condition gel filtration); Pseudomonas aeruginosa [Korza 2005]
- 60000 Da (1 * 60000, Bacillus megaterium, gel filtration); Priestia megaterium [DasGupta 1979]

pH optimum:
- 7 (assay at); Pseudomonas aeruginosa [Korza 2005]
- 7.4-7.6; Novosphingobium aromaticivorans [Das 2013]
- 7.5-8.2; Priestia megaterium [DasGupta 1979]
- 8.4; Escherichia coli [Ursinus 1992]
- 8.5; Escherichia coli [Metz 1986]
- 8.5 (assay at); Escherichia coli [Baum 2005]
- 8.9; Proteus vulgaris [Rousset 1982]

pH range:
- 5.8-9.5 (5.8: about 40% of activity maximum, 9.5: about 30% of activity maximum); Priestia megaterium [DasGupta 1979]

Temperature optimum:
- 30 °C (assay at); Priestia megaterium [DasGupta 1979]
- 30-60 °C (incorporation of diaminopimelate into cell walls); Priestia megaterium [DasGupta 1979]
- 37 °C (assay at); Escherichia coli, Pseudomonas aeruginosa [Metz 1986, Ursinus 1992, Baum 2005, Korza 2005]

Temperature range:
- 10-60 °C (10°C: 27% of activity maximum, 60°C: 99% of activity maximum); Priestia megaterium [DasGupta 1979]

Storage:
- -85°C, protein concentration: 0.5 mg/ml, stable for 4 months; Escherichia coli [Metz 1986]

Crystal structure:
- purified recombinant wild-type enzyme and mutants S115A and H285A, sitting drop vapour diffusion method, 0.004 ml of 6 mg/ml protein containing solution is mixed with an equal volume of reservoir solution containing 20 mM CaCl2 dihydrate, 0.1 M sodium acetate trihydrate, pH 4.6, and 30% v/v 2-methyl-2,4-pentanediol, room temperature, 6 mg/ml selenomethionine-labeled enzyme from 50 mM citric acid, pH 4.5, 21°C, X-ray diffraction structure determination and analysis at 1.5-2.4 A resolution; Pseudomonas aeruginosa [Korza 2005]
- to 1.89 A resolution, abd modeling of interaction with substrate; Novosphingobium aromaticivorans [Das 2013]
- vapor diffusion using the hanging-drop method. The protein crystallizes in space group I222 and P32(1)2; Escherichia coli [Meyer 2018]

Cloning:
- DNA and amino acid sequence determination and analysis, functional expression in Escherichia coli; Pseudomonas aeruginosa [Korza 2005]
- expression in Escherichia coli; Campylobacter jejuni [Frirdich 2014]
- expression in Escherichia coli BL-21(DE21); Escherichia coli [Meyer 2018]
- gene ldcA, cloning from genomic DNA of strain MG1655, DNA and amino acid sequence determination and analysis; Escherichia coli [Baum 2005]
- using the pGEM-T easy vector system; Acyrthosiphon pisum [Nikoh 2009]

Purification:
- K12; Escherichia coli [Metz 1986]
- recombinant enzyme from Escherichia coli; Pseudomonas aeruginosa [Korza 2005]
- W3110; Escherichia coli [Ursinus 1992]

Names used:
- cjj81176_0915; Campylobacter jejuni [Frirdich 2014]
- DacB; Lactococcus lactis [Courtin 2006]
- L,D-carboxypeptidase A; Escherichia coli [Baum 2005, Meyer 2018]
- LD-Carboxypeptidase; Mammaliicoccus sciuri, Pseudomonas aeruginosa, Escherichia coli, Lactococcus lactis, Acyrthosiphon pisum [Severin 2005, Korza 2005, Herve 2007, Courtin 2006, Nikoh 2009, Nikoh 2010]
- LdcA; Escherichia coli, Lactococcus lactis, Novosphingobium aromaticivorans [Baum 2005, Herve 2007, Courtin 2006, Das 2013, Meyer 2018]
- LdcA1; Acyrthosiphon pisum [Nikoh 2010]
- LdcA2; Acyrthosiphon pisum [Nikoh 2010]
- LdcB; Streptococcus pneumoniae [Hoyland 2014]
- muramoyltetrapeptide carboxypeptidase; Escherichia coli, Lactococcus lactis [Herve 2007, Courtin 2006]
- peptidase U61; Novosphingobium aromaticivorans [Das 2013]
- Pgp2; Campylobacter jejuni [Frirdich 2014]
- Spr0554; Streptococcus pneumoniae [Hoyland 2014]

References:
[Metz 1986] Metz, R.; Henning, S.; Hammes, W.P. LD-Carboxypeptidase activity in Escherichia coli. II. Isolation, purification and characterization of the enzyme from E. coli K 12 (1986), Arch. Microbiol., 144, 181-186.
[Rousset 1982] Rousset, A.; Nguyen-Disteche, M.; Minck, R.; Ghuysen, J.M. Penicillin-binding proteins and carboxypeptidase/transpeptidase activities in Proteus vulgaris P18 and its penicillin-induced stable L-forms (1982), J. Bacteriol., 152, 1042-1048.
[DasGupta 1979] DasGupta, H.; Fan, D.P. Purification and characterization of a carboxypeptidase-transpeptidase of Bacillus megaterium acting on the tetrapeptide moiety of the peptidoglycan (1979), J. Biol. Chem., 254, 5672-5683.
[Ursinus 1992] Ursinus, A.; Steinhaus, H.; Höltje, J.V. Purification of a nocardicin A-sensitive LD-carboxypeptidase from Escherichia coli by affinity chromatography (1992), J. Bacteriol., 174, 441-446.
[Leguina 1994] Leguina, J.I.; Quintela, J.C.; de Pedro, M.A. Substrate specificity of Escherichia coli LD-carboxypeptidase on biosynthetically modified muropeptides (1994), FEBS Lett., 339, 249-252.
[Arminjon 1977] Arminjon, F.; Guinand, M.; Vacheron, M.J.; Michel, G. Specificity profiles of the membrane-bound gamma-D-glutamyl-(L)meso-diaminopimelateendopeptidase and LD-carboxypeptidase from Bacillus sphaericus 9602 (1977), Eur. J. Biochem., 73, 557-565.
[Hammes 1978a] Hammes, W.P. The LD-carboxypeptidase activity in Gaffkya homari. The target of the action of D-amino acids or glycine on the formation of wall-bound peptidoglycan (1978), Eur. J. Biochem., 91, 501-507.
[Hammes 1978b] Hammes, W.P.; Seidel, H. The LD-carboxypeptidase activity in Gaffkya homari. The target of the action of certain beta-lactam antibiotics on the formation of wall-bound peptidoglycan (1978), Eur. J. Biochem., 91, 509-515.
[Baum 2005] Baum, E.Z.; Crespo-Carbone, S.M.; Foleno, B.; Peng, S.; Hilliard, J.J.; Abbanat, D.; Goldschmidt, R.; Bush, K. Identification of a dithiazoline inhibitor of Escherichia coli L,D-carboxypeptidase A (2005), Antimicrob. Agents Chemother., 49, 4500-4507.
[Severin 2005] Severin, A.; Wu, S.W.; Tabei, K.; Tomasz, A. High-level beta-lactam resistance and cell wall synthesis catalyzed by the mecA homologue of Staphylococcus sciuri introduced into Staphylococcus aureus (2005), J. Bacteriol., 187, 6651-6658.
[Korza 2005] Korza, H.J.; Bochtler, M. Pseudomonas aeruginosa LD-carboxypeptidase, a serine peptidase with a Ser-His-Glu triad and a nucleophilic elbow (2005), J. Biol. Chem., 280, 40802-40812.
[Herve 2007] Herve, M.; Boniface, A.; Gobec, S.; Bianot, D.; Mengin-Lecreulx, D. Biochemical characterization and physiological properties of Escherichia coli UDP-N-acetylmuramate:L-alanyl-gamma-D-glutamyl-meso-diaminopimelate ligase (2007), J. Bacteriol., 189, 3987-3995.
[Courtin 2006] Courtin, P.; Miranda, G.; Guillot, A.; Wessner, F.; Mezange, C.; Domakova, E.; Kulakauskas, S.; Chapot-Chartier, M. Peptidoglycan structure analysis of Lactococcus lactis reveals the presence of an L,D-carboxypeptidase involved in peptidoglycan maturation (2006), J. Bacteriol., 188, 5293-5298.
[Nikoh 2009] Nikoh, N.; Nakabachi, A. Aphids acquired symbiotic genes via lateral gene transfer (2009), BMC Biol., 7, 12.
[Nikoh 2010] Nikoh, N.; McCutcheon, J.P.; Kudo, T.; Miyagishima, S.Y.; Moran, N.A.; Nakabachi, A. Bacterial genes in the aphid genome: absence of functional gene transfer from Buchnera to its host (2010), PLoS Genet., 6, e1000827.
[Das 2013] Das, D.; Herve, M.; Elsliger, M.A.; Kadam, R.U.; Grant, J.C.; Chiu, H.J.; Knuth, M.W.; Klock, H.E.; Miller, M.D.; Godzik, A.; Lesley, S.A.; Deacon, A.M.; Mengin-Lecreulx, D.; Wilson, I.A. Structure and function of a novel LD-carboxypeptidase a involved in peptidoglycan recycling (2013), J. Bacteriol., 195, 5555-5566.
[Frirdich 2014] Frirdich, E.; Vermeulen, J.; Biboy, J.; Soares, F.; Taveirne, M.E.; Johnson, J.G.; DiRita, V.J.; Girardin, S.E.; Vollmer, W.; Gaynor, E.C. Peptidoglycan LD-carboxypeptidase Pgp2 influences Campylobacter jejuni helical cell shape and pathogenic properties and provides the substrate for the DL-carboxypeptidase Pgp1 (2014), J. Biol. Chem., 289, 8007-8018.
[Hoyland 2014] Hoyland, C.N.; Aldridge, C.; Cleverley, R.M.; Duchene, M.C.; Minasov, G.; Onopriyenko, O.; Sidiq, K.; Stogios, P.J.; Anderson, W.F.; Daniel, R.A.; Savchenko, A.; Vollmer, W.; Lewis, R.J. Structure of the LdcB LD-carboxypeptidase reveals the molecular basis of peptidoglycan recognition (2014), Structure, 22, 949-960.
[Meyer 2018] Meyer, K.; Addy, C.; Akashi, S.; Roper, D.I.; Tame, J.R.H. The crystal structure and oligomeric form of Escherichia coli L,D-carboxypeptidase A (2018), Biochem. Biophys. Res. Commun., 499, 594-599 .